TIP1, Tip1p (Saccharomyces cerevisiae S288c)
============================================

Lipid-related gene in the LIPID MAPS Proteome Database (LMP007435). Gene ID 852359. UniProt P27654.

Synonyms: -
EC Number: 3.1.1.-
Function: Seems to have esterase activity. Prefers ester of fatty acids from 4 to 16 carbon atoms.
Induction: Induced during anaerobic growth and by cold shock and heat shock. {ECO:0000269 PubMed:11292809, ECO:0000269 PubMed:7746155}.
Ptm: Extensively O-glycosylated. {ECO:0000269 PubMed:7746155, ECO:0000269 PubMed:7768807}.
Ptm: The GPI-anchor is attached to the protein in the endoplasmic reticulum and serves to target the protein to the cell surface. There, the glucosamine-inositol phospholipid moiety is cleaved off and the GPI-modified mannoprotein is covalently attached via its lipidless GPI glycan remnant to the 1,6-beta-glucan of the outer cell wall layer.
Similarity: Belongs to the SRP1/TIP1 family
Similarity: Belongs to the SRP1/TIP1 family. {ECO:0000305}.
Subcellular Location: Secreted, cell wall. Membrane; Lipid-anchor, GPI-anchor. Note=Covalently-linked GPI-modified cell wall protein (GPI-CWP) found only in mother cells.
GO function: lipase activity (ISS); structural constituent of cell wall (IDA)
GO process: fungal-type cell wall organization (IDA); metabolic process (ISS); response to stress (IEA)
GO component: anchored component of membrane (IEA); extracellular region (IEA); fungal-type cell wall (IDA)
Domains: SRP1_TIP1